Regulon: H-NS regulon
Organism: Escherichia coli K-12 MG1655
Source: RegulonDB 14.5 (part 2 of 2)
Regulator type: transcription factor
Targets: 237 genes (49 activated, 187 repressed, 1 both)
Site symmetry: inverted-repeat
Sequences: binding site in capitals, flanks in lower case
The H-NS protein, for "Histone-like nucleoid structuring protein," is a nucleoid-associated multifunctional protein that is capable of condensing |CITS: | and supercoiling DNA |CITS: |. It is a global transcriptional silencer of genes with high AT content |CITS: |, regulates 5% of all Escherichia coli genes |CITS: |, and plays a key role in global chromosome organization in bacteria |CITS: |. This protein acts as a pleiotropic transcriptional factor with a strong preference for horizontally acquired genes among the 250 loci to which it binds |CITS: |. H-NS functions almost exclusively as a transcriptional repressor, although there is no clear evidence that this regulator is an activator. Currently, no inducer for this regulator has been reported in the literature, although Reush et al. proposed that this regulator can form a complex with a short chain of polyhydroxybutyrate |CITS: |. Additional genes might be identified by high-throughput analysis |CITS: |. H-NS suppresses transcription initiation at many intragenic sites as well as transcription of non-coding RNAs genome-wide |CITS: |, such as antisense RNAs located in regions enriched with RNA polymerase-binding RNA aptamers (RAPs) |CITS: |. H-NS plays an important role in the regulation of many genes in response to environmental changes and adaptation to stress; therefore, it is capable of controlling its own synthesis |CITS: |.
Encoded by: hns
Also called: Irk; MsyA; PilG; TopS; TopX; VirR; Drs; Drc; Cur; Hns; FimG; DrdX; BglY; HnsA; DNA-binding protein HLP-II (HU, BH2, HD, NS); OsmZ; H-NS
Active forms: H-NS
Inactive forms: H-NS-2-C-methyl-D-erythritol-2,4-cyclodiphosphate
Effectors that inactivate it: 2-C-methyl-D-erythritol-2,4-cyclodiphosphate

Regulated transcription units and genes:
- hdeAB-yhiD (promoter hdeAp, sigma70): hdeA, periplasmic acid stress chaperone HdeA; hdeB, periplasmic acid stress chaperone HdeB; yhiD, inner membrane protein YhiD
    repressor, site tgcagtcgatTTAATAAAAATTTCCtaattgcagt at -118.0 from the transcription start; confirmed evidence (a person inferred or reviewed a computer inference of sequence function based on similarity to a consensus sequence.; binding of purified proteins; gene expression analysis; chip-seq evidence used in manual assertion). PMID 10383761, 16204188, 8455549, 21097887
- proVWX (promoter proVp1, sigma70): proV, glycine betaine ABC transporter ATP binding subunit ProV; proW, glycine betaine ABC transporter membrane subunit ProW; proX, glycine betaine ABC transporter periplasmic binding protein ProX
    repressor; strong evidence (binding of purified proteins; gene expression analysis). PMID 11673423, 33654727, 8120010
- proVWX (promoter proVp3, sigma70): proV, glycine betaine ABC transporter ATP binding subunit ProV; proW, glycine betaine ABC transporter membrane subunit ProW; proX, glycine betaine ABC transporter periplasmic binding protein ProX
    repressor, site agaacaaattCTGGAAAAAACTGGGctatcgcttg at 170.0 from the transcription start; strong evidence (binding of purified proteins; gene expression analysis; chip-seq evidence used in manual assertion). PMID 11673423, 33654727, 8120010, 8763946, 21097887
    repressor, site caaggactttCAAAAGAACAAATTCtggaaaaaac at 156.0 from the transcription start; strong evidence (binding of purified proteins; gene expression analysis; chip-seq evidence used in manual assertion). PMID 11673423, 33654727, 8120010, 8763946, 21097887
    repressor, site cacagcgagcGTTCAAATATATCGAacaaggactt at 130.0 from the transcription start; strong evidence (binding of purified proteins; gene expression analysis; chip-seq evidence used in manual assertion). PMID 11673423, 33654727, 8120010, 8763946, 21097887
    repressor, site aaaatctttaTAAAATATTTGGCGAgcatccacag at 100.0 from the transcription start; confirmed evidence (electrophoretic mobility shift assay with purified protein evidence; site mutation; binding of purified proteins; gene expression analysis; quantitative reverse transcription polymerase chain reaction evidence; chip-seq evidence used in manual assertion). PMID 11673423, 33654727, 37978176, 8120010, 8763946, 21097887
    repressor, site attaaattagAAATTAAAAATCTTTataaaatatt at 84.0 from the transcription start; confirmed evidence (electrophoretic mobility shift assay with purified protein evidence; site mutation; binding of purified proteins; gene expression analysis; quantitative reverse transcription polymerase chain reaction evidence; chip-seq evidence used in manual assertion). PMID 11673423, 33654727, 37978176, 8120010, 8763946, 21097887
    repressor, site tattgcatggCAATTAAATTAGAAAttaaaaatct at 72.0 from the transcription start; confirmed evidence (electrophoretic mobility shift assay with purified protein evidence; site mutation; binding of purified proteins; gene expression analysis; quantitative reverse transcription polymerase chain reaction evidence; chip-seq evidence used in manual assertion). PMID 11673423, 33654727, 37978176, 8120010, 8763946, 21097887
    repressor, site cgacatagacAAATAAAGGAATCTTtctattgcat at 45.0 from the transcription start; strong evidence (binding of purified proteins; gene expression analysis; chip-seq evidence used in manual assertion; high-throughput dna affinity purification (dap) sequencing). PMID 11673423, 33654727, 8120010, 8763946, 21097887, 34824476
    repressor, site tttccattggGTAATATATCGACATagacaaataa at 26.0 from the transcription start; strong evidence (binding of purified proteins; gene expression analysis; chip-seq evidence used in manual assertion). PMID 11673423, 33654727, 8120010, 8763946, 21097887
    repressor, site gggtagaaaaAAGTGACTATTTCCAttgggtaata at 7.0 from the transcription start; confirmed evidence (site mutation; binding of purified proteins; gene expression analysis; quantitative reverse transcription polymerase chain reaction evidence; chip-seq evidence used in manual assertion). PMID 11673423, 33654727, 37978176, 8120010, 8763946, 21097887
    repressor, site atttgccatcAGGGGTTGCCTCAGAttctcagtat at -33.0 from the transcription start; confirmed evidence (automated inference based on similarity to consensus sequences; binding of purified proteins; gene expression analysis; chip-seq evidence used in manual assertion). PMID 11673423, 33654727, 8120010, 8763946, 21097887
- bolA (promoter bolAp1, sigma70): bolA, DNA-binding transcriptional dual regulator BolA
    repressor; weak evidence (gene expression analysis). PMID 7768855
- degP (promoter degPp, sigma24): degP, periplasmic serine endoprotease DegP
    repressor; weak evidence (gene expression analysis). PMID 16143461
- hlyE (promoter hlyEp): hlyE, hemolysin E
    activator, site gcccggctaaCTATGAATTAGATGAagtaaaattt at -6.0 from the transcription start; strong evidence (binding of purified proteins; gene expression analysis; chip-seq evidence used in manual assertion). PMID 11053378, 14996792, 17892462, 21097887
    activator, site attgtttgatATTTATCATATTAATagaaataaag at -56.5 from the transcription start; strong evidence (binding of purified proteins; gene expression analysis; chip-seq evidence used in manual assertion). PMID 11053378, 14996792, 17892462, 21097887
    repressor, site attgtttgatATTTATCATATTAATagaaataaag at -56.5 from the transcription start; strong evidence (binding of purified proteins; gene expression analysis; chip-seq evidence used in manual assertion). PMID 11053378, 14996792, 17892462, 21097887
    repressor, site gcccggctaaCTATGAATTAGATGAagtaaaattt at -6.0 from the transcription start; strong evidence (binding of purified proteins; gene expression analysis; chip-seq evidence used in manual assertion). PMID 11053378, 14996792, 17892462, 21097887
- gadAX (promoter gadAp, sigma70): gadA, glutamate decarboxylase A; gadX, DNA-binding transcriptional dual regulator GadX
    repressor; strong evidence (binding of purified proteins; gene expression analysis). PMID 15795232, 33654727, 11976288, 12446650
- cydAB (promoter cydAp2, sigma70): cydA, cytochrome bd-I subunit 1; cydB, cytochrome bd-I subunit 2
    repressor; strong evidence (binding of purified proteins; gene expression analysis). PMID 11123679
- rrsB-gltT-rrlB-rrfB (promoter rrsBp1, sigma70): rrsB, 16S ribosomal RNA; gltT, tRNA-Glu(UUC); rrlB, 23S ribosomal RNA; rrfB, 5S ribosomal RNA
    repressor, site tttcctcttgTCAGGCCGGAATAACtccctataat at -26.0 from the transcription start; strong evidence (binding of purified proteins). PMID 7512187
    repressor, site gcgcggtcagAAAATTATTTTAAATttcctcttgt at -50.0 from the transcription start; strong evidence (binding of purified proteins). PMID 7512187
    repressor, site actggcagttTTAGGCTGATTTGGTtgaatgttgc at -83.0 from the transcription start; strong evidence (binding of purified proteins). PMID 7512187
- smtA-mukFEB (promoter cmoMp, sigma70): cmoM, tRNA cmo5U34 methyltransferase; mukF, chromosome partitioning protein MukF; mukE, chromosome partitioning protein MukE; mukB, chromosome partitioning protein MukB
    activator; weak evidence (gene expression analysis). PMID 8566713
- fimB (promoter fimBp1, sigma70): fimB, Type 1 fimbriae regulatory protein FimB
    repressor; strong evidence (binding of purified proteins; gene expression analysis). PMID 9352908, 9595659, 9922259
- fimAICDFGH (promoter fimAp, sigma70): fimA, type 1 fimbriae major subunit; fimR2, small regulatory RNA FimR2; fimI, putative fimbrial protein FimI; fimC, type 1 fimbriae periplasmic chaperone; fimD, type I fimbriae usher protein; fimF, type 1 fimbriae minor subunit FimF; fimG, type 1 fimbriae minor subunit FimG; fimH, type 1 fimbriae D-mannose specific adhesin
    activator; strong evidence (binding of purified proteins; gene expression analysis). PMID 9749677
- fimE (promoter fimEp, sigma70): fimE, regulator for fimA
    repressor; strong evidence (binding of purified proteins; gene expression analysis). PMID 7510658, 9595659
- csiE (promoter csiEp, sigma70): csiE, stationary phase-inducible protein CsiE
    activator; weak evidence (gene expression analysis). PMID 7768855
- caiF (promoter caiFp, sigma70): caiF, DNA-binding transcriptional activator CaiF
    repressor; weak evidence (gene expression analysis). PMID 8631699
- micF (promoter micFp1, sigma70): micF, small regulatory RNA MicF
    repressor; weak evidence (gene expression analysis). PMID 11029695, 11601842
- fliAZY (promoter fliAp1, sigma70): fliA, RNA polymerase sigma factor FliA; fliZ, DNA-binding transcriptional regulator FliZ; tcyJ, cystine ABC transporter periplasmic binding protein
    activator; weak evidence (gene expression analysis; inferred from mutant phenotype). PMID 8071234
- stpA (promoter stpAp1, sigma70): stpA, DNA-binding transcriptional repressor StpA with RNA chaperone activity
    repressor; strong evidence (binding of cellular extracts; binding of purified proteins; gene expression analysis). PMID 8890170, 9006049
- gspCDEFGHIJKLMO (promoter gspCp3, sigma70): gspC, type II secretion system protein GspC; gspD, type II secretion system secretin GspDα; gspE, type II secretion system ATPase GspE; gspF, type II secretion system protein GspF; gspG, type II secretion system major pseudopilin GspG; gspH, type II secretion system minor pseudopilin GspH; gspI, type II secretion system minor pseudopilin GspI; gspJ, type II secretion system minor pseudopilin GspJ; gspK, type II secretion system minor pseudopilin GspK; gspL, type II secretion system protein GspL; gspM, type II secretion system protein GspM; gspO, type II secretion system prepilin peptidase
    repressor; strong evidence (binding of purified proteins; gene expression analysis). PMID 11118204
- gspAB (promoter gspAp2, sigma70): gspA, type II secretion system protein GspA; gspB, type II secretion system protein GspB
    repressor; strong evidence (binding of purified proteins; gene expression analysis). PMID 11118204
- gspAB (promoter gspAp1, sigma70): gspA, type II secretion system protein GspA; gspB, type II secretion system protein GspB
    repressor; strong evidence (binding of purified proteins; gene expression analysis). PMID 11118204
- gspCDEFGHIJKLMO (promoter gspCp2, sigma70): gspC, type II secretion system protein GspC; gspD, type II secretion system secretin GspDα; gspE, type II secretion system ATPase GspE; gspF, type II secretion system protein GspF; gspG, type II secretion system major pseudopilin GspG; gspH, type II secretion system minor pseudopilin GspH; gspI, type II secretion system minor pseudopilin GspI; gspJ, type II secretion system minor pseudopilin GspJ; gspK, type II secretion system minor pseudopilin GspK; gspL, type II secretion system protein GspL; gspM, type II secretion system protein GspM; gspO, type II secretion system prepilin peptidase
    repressor; strong evidence (binding of purified proteins; gene expression analysis). PMID 11118204
- hchA (promoter hchAp2, sigma38): hchA, protein/nucleic acid deglycase 1
    repressor; strong evidence (binding of purified proteins; gene expression analysis). PMID 16796689
- adiA (promoter adiAp, sigma70): adiA, arginine decarboxylase, degradative
    repressor; weak evidence (gene expression analysis). PMID 33654727, 8381784
- cydAB (promoter cydAp1, sigma70): cydA, cytochrome bd-I subunit 1; cydB, cytochrome bd-I subunit 2
    repressor; strong evidence (binding of purified proteins; gene expression analysis). PMID 11123679
- flhDC (promoter flhDp, sigma70): flhD, DNA-binding transcriptional dual regulator FlhD; flhC, DNA-binding transcriptional dual regulator FlhC
    activator; strong evidence (binding of purified proteins; gene expression analysis). PMID 10601207, 8071234
- osmC (promoter osmCp1, sigma70): osmC, osmotically inducible peroxiredoxin OsmC
    repressor; weak evidence (gene expression analysis). PMID 9663683
- osmC (promoter osmCp2, sigma38): osmC, osmotically inducible peroxiredoxin OsmC
    repressor; weak evidence (chip-seq evidence used in manual assertion; gene expression analysis; high-throughput expression microarray evidence). PMID 21097887, 9663683
- cspD (promoter cspDp, sigma70): cspD, DNA replication inhibitor CspD
    activator; weak evidence (gene expression analysis). PMID 9260955
- caiTABCDE (promoter caiTp, sigma70): caiT, L-carnitine:γ-butyrobetaine antiporter; caiA, crotonobetainyl-CoA reductase; caiB, γ-butyrobetainyl-CoA:carnitine CoA transferase; caiC, carnitine—CoA ligase; caiD, crotonobetainyl-CoA hydratase; caiE, putative transferase CaiE
    repressor; weak evidence (inferred from mutant phenotype). PMID 7815937
- rcsA (promoter rcsAp, sigma70): rcsA, DNA-binding transcriptional activator RcsA
    repressor; weak evidence (inferred computationally without human oversight; gene expression analysis). PMID 26403574, 30087827, 7534408, 9882673
- hns (promoter hnsp, sigma70): hns, DNA-binding transcriptional dual regulator H-NS
    repressor, site cccataaaatGTGACATGAATCAGGaagttttaac at -182.0 from the transcription start; strong evidence (binding of purified proteins; gene expression analysis; chip-seq evidence used in manual assertion). PMID 7934818, 8437561, 8830277, 21097887, 11278076
    repressor, site ctatatgccgCGTCTTTTCTGGCTAattttatgaa at -113.0 from the transcription start; strong evidence (binding of purified proteins; gene expression analysis; chip-seq evidence used in manual assertion). PMID 7934818, 8437561, 8830277, 21097887, 11278076
    repressor, site gaattccttaCATTCCTGGCTATTGcacaactgaa at -40.0 from the transcription start; confirmed evidence (binding of purified proteins; a person inferred or reviewed a computer inference of sequence function based on similarity to a consensus sequence.; gene expression analysis; chip-seq evidence used in manual assertion). PMID 8437561, 8830277, 21097887, 11278076, 7934818, 8355613
- nhaAR (promoter nhaAp1, sigma70): nhaA, Na+:H+ antiporter NhaA; nhaR, DNA-binding transcriptional activator NhaR
    repressor; weak evidence (gene expression analysis). PMID 8932307
- fimB (promoter fimBp2): fimB, Type 1 fimbriae regulatory protein FimB
    repressor; strong evidence (binding of purified proteins; gene expression analysis). PMID 9352908, 9595659, 9922259
- cadBA (promoter cadBp, sigma70): cadB, lysine:cadaverine antiporter; cadA, lysine decarboxylase 1
    repressor, site ccttatgttgTACCTTATCTCGACAaatttcttgc at -317.0 from the transcription start; confirmed evidence (automated inference based on similarity to consensus sequences; binding of purified proteins; gene expression analysis; chip-seq evidence used in manual assertion). PMID 16491024, 21034467, 33654727, 21097887
    repressor, site tgatttatgcTCGGAAATATTTGTTgttgagtttt at -260.0 from the transcription start; confirmed evidence (automated inference based on similarity to consensus sequences; binding of purified proteins; gene expression analysis; chip-seq evidence used in manual assertion). PMID 16491024, 21034467, 33654727, 8381784, 21097887
    repressor, site tttttattacATAAATTTAACCAGAgaatgtcacg at -175.0 from the transcription start; confirmed evidence (automated inference based on similarity to consensus sequences; binding of purified proteins; gene expression analysis; chip-seq evidence used in manual assertion). PMID 16491024, 21034467, 33654727, 8381784, 21097887
    repressor, site aaacattaaaTGTTTATCTTTTCATgatatcaact at -129.0 from the transcription start; confirmed evidence (automated inference based on similarity to consensus sequences; binding of purified proteins; gene expression analysis; chip-seq evidence used in manual assertion). PMID 16491024, 21034467, 33654727, 8381784, 21097887
    repressor, site tcacctaatcTTTAGGATTAATCCTtttttcgtga at -32.0 from the transcription start; confirmed evidence (automated inference based on similarity to consensus sequences; binding of purified proteins; gene expression analysis; chip-seq evidence used in manual assertion). PMID 16491024, 21034467, 33654727, 8381784, 21097887
- hdeD (promoter hdeDp, sigma70): hdeD, acid-resistance membrane protein
    repressor; strong evidence (binding of purified proteins; gene expression analysis). PMID 8455549
- bglG (promoter bglGp1): bglG, transcriptional antiterminator BglG
    repressor, site agttaatgcgCGAAATGCTGCAATTaataaaattt at 680.0 from the transcription start; strong evidence (binding of purified proteins; gene expression analysis; chip-seq evidence used in manual assertion). PMID 15066043, 20952573, 33654727, 36142257, 36420159, 8710516, 9422614, 21097887
- glaH-lhgD-gabDTP (promoter csiDp, sigma38): glaH, glutarate dioxygenase GlaH; lhgD, L-2-hydroxyglutarate dehydrogenase; gabD, succinate-semialdehyde dehydrogenase (NADP+) GabD; gabT, 4-aminobutyrate aminotransferase GabT; gabP, 4-aminobutanoate:H+ symporter
    activator; weak evidence (gene expression analysis). PMID 11532138
- cydAB (promoter cydAp3, sigma70): cydA, cytochrome bd-I subunit 1; cydB, cytochrome bd-I subunit 2
    repressor; strong evidence (binding of purified proteins; gene expression analysis). PMID 11123679
- cydAB (promoter cydAp4, sigma70): cydA, cytochrome bd-I subunit 1; cydB, cytochrome bd-I subunit 2
    repressor; strong evidence (binding of purified proteins; gene expression analysis). PMID 11123679
- chiA (promoter chiAp, sigma70): chiA, endochitinase
    repressor; strong evidence (binding of purified proteins; gene expression analysis). PMID 10760150
- gadXW (promoter gadXp, sigma38): gadX, DNA-binding transcriptional dual regulator GadX; gadW, DNA-binding transcriptional dual regulator GadW
    repressor; strong evidence (binding of purified proteins; gene expression analysis). PMID 11298273, 15795232
- fliCX (promoter fliCp, sigma28): fliC, flagellar filament structural protein; fliX, small RNA FliX
    activator; weak evidence (gene expression analysis). PMID 11872702
- rrsC-gltU-rrlC-rrfC (promoter rrsCp1, sigma70): rrsC, 16S ribosomal RNA; gltU, tRNA-Glu(UUC); rrlC, 23S ribosomal RNA; rrfC, 5S ribosomal RNA
    effect not stated; weak evidence (gene expression analysis). PMID 15686546, 9632265
- rrsG-gltW-rrlG-rrfG (promoter rrsGp1, sigma70): rrsG, 16S ribosomal RNA; gltW, tRNA-Glu(UUC); rrlG, 23S ribosomal RNA; rrfG, 5S ribosomal RNA
    effect not stated; weak evidence (traceable author statement; gene expression analysis). PMID 15686546, 9632265
- rrsH-ileV-alaV-rrlH-rrfH (promoter rrsHp1, sigma70): rrsH, 16S ribosomal RNA; ileV, tRNA-Ile(GAU); alaV, tRNA-Ala(UGC); rrlH, 23S ribosomal RNA; rrfH, 5S ribosomal RNA
    effect not stated; weak evidence (gene expression analysis). PMID 15686546, 9632265
- rrsD-ileU-alaU-rrlD-rrfD-thrV-rrfF (promoter rrsDp1, sigma70): rrsD, 16S ribosomal RNA; ileU, tRNA-Ile(GAU); alaU, tRNA-Ala(UGC); rrlD, 23S ribosomal RNA; rrfD, 5S ribosomal RNA; thrV, tRNA-Thr(GGU); rrfF, 5S ribosomal RNA
    effect not stated; weak evidence (gene expression analysis). PMID 15686546, 9632265
- appY (promoter appYp1, sigma70): appY, DLP12 prophage; DNA-binding transcriptional activator AppY
    repressor; strong evidence (binding of purified proteins; gene expression analysis). PMID 8655536
- fes-ybdZ-entF-fepE (promoter fesp, sigma70): fes, ferric enterobactin esterase; ybdZ, enterobactin biosynthesis protein YbdZ; entF, apo-serine activating enzyme; fepE, polysaccharide co-polymerase family protein FepE
    activator, site tatcaataatATTATCAATATATTTctgcaatcaa at -0.5 from the transcription start; weak evidence (gene expression analysis). PMID 17526711
- hisJQMP (promoter hisJp, sigma70): hisJ, histidine ABC transporter periplasmic binding protein; hisQ, lysine/arginine/ornithine ABC transporter / histidine ABC transporter, membrane subunit HisQ; hisM, lysine/arginine/ornithine ABC transporter / histidine ABC transporter, membrane subunit HisM; hisP, lysine/arginine/ornithine ABC transporter / histidine ABC transporter, ATP binding subunit
    activator; weak evidence (gene expression analysis). PMID 17526711
- cysPUWAM (promoter cysPp, sigma70): cysP, thiosulfate/sulfate ABC transporter periplasmic binding protein CysP; cysU, sulfate/thiosulfate ABC transporter inner membrane subunit CysU; cysW, sulfate/thiosulfate ABC transporter inner membrane subunit CysW; cysA, sulfate/thiosulfate ABC transporter ATP binding subunit; cysM, cysteine synthase B
    repressor; weak evidence (gene expression analysis). PMID 17526711
- garPLRK-rnpB (promoter garPp, sigma70): garP, galactarate/D-glucarate transporter GarP; garL, α-dehydro-β-deoxy-D-glucarate aldolase; garR, tartronate semialdehyde reductase; garK, glycerate 2-kinase 1; rnpB, RNase P catalytic RNA component
    repressor; weak evidence (gene expression analysis). PMID 17526711
- srlAEBD-gutM-srlR-gutQ (promoter srlAp, sigma70): srlA, sorbitol-specific PTS enzyme IIC2 component; srlE, sorbitol-specific PTS enzyme IIBC1 component; srlB, sorbitol-specific PTS enzyme IIA component; srlD, sorbitol-6-phosphate 2-dehydrogenase; gutM, DNA-binding transcriptional activator GutM; srlR, DNA-binding transcriptional repressor SrlR; gutQ, D-arabinose 5-phosphate isomerase GutQ
    activator; weak evidence (gene expression analysis). PMID 17526711
- leuO (promoter leuOp, sigma70): leuO, DNA-binding transcriptional dual regulator LeuO
    repressor, site aaattaattaTTAAATAAGCACATTtaatccattt at -96.0 from the transcription start; confirmed evidence (binding of purified proteins; a person inferred or reviewed a computer inference of sequence function based on similarity to a consensus sequence.; gene expression analysis; chip-seq evidence used in manual assertion). PMID 15582999, 22295907, 21097887
- yjjQ-bglJ (promoter yjjQp, sigma70): yjjQ, DNA-binding transcriptional repressor YjjQ; bglJ, DNA-binding transcriptional regulator BglJ
    repressor, site tttaattataAATTAAATGAatgtgatttc at -110.5 from the transcription start; strong evidence (binding of purified proteins; chip-seq evidence used in manual assertion). PMID 18055596, 21097887
    repressor, site ggaagggataTCATTTAATTataaattaaa at -123.5 from the transcription start; strong evidence (binding of purified proteins; chip-seq evidence used in manual assertion). PMID 18055596, 21097887
- yjjP (promoter yjjPp): yjjP, putative succinate exporter YjjP
    repressor, site gaaatcacatTCATTTAATTtataattaaa at -174.5 from the transcription start; strong evidence (binding of purified proteins; chip-seq evidence used in manual assertion). PMID 21097887, 18055596
    repressor, site tttaatttatAATTAAATGAtatcccttcc at -161.5 from the transcription start; strong evidence (binding of purified proteins; chip-seq evidence used in manual assertion). PMID 21097887, 18055596
- dps (promoter dpsp, sigma70): dps, DNA protection during starvation protein
    repressor, site atacttaatcTCGTTAATTActgggacata at 3.5 from the transcription start; confirmed evidence (a person inferred or reviewed a computer inference of sequence function based on similarity to a consensus sequence.; binding of purified proteins; gene expression analysis; chip-seq evidence used in manual assertion). PMID 18452510, 21097887
- acrEF (promoter acrEp, sigma70): acrE, multidrug efflux pump membrane fusion lipoprotein AcrE; acrF, multidrug efflux pump RND permease AcrF
    repressor; weak evidence (gene expression analysis). PMID 14973023
- asr (promoter asrp, sigma70): asr, periplasmic chaperone Asr
    repressor; weak evidence (gene expression analysis; inferred from mutant phenotype). PMID 15313253
